cysteine-dependent adenosine diphosphate thiazole synthase
Rhea reaction RHEA:55708

Enzyme classification: EC 2.4.2.60, cysteine-dependent adenosine diphosphate thiazole synthase
Equation: [ADP-thiazole synthase]-L-cysteine + glycine + NAD(+) = [ADP-thiazole synthase]-dehydroalanine + ADP-5-ethyl-4-methylthiazole-2-carboxylate + nicotinamide + 3 H2O + 2 H(+)
Left side:
- [ADP-thiazole synthase]-L-cysteine: GENERIC:14264; reactive part L-cysteine residue (CHEBI:29950)
- glycine [glycine zwitterion]: CHEBI:57305; formula C2H5NO2, charge 0; SMILES [NH3+]CC(=O)[O-]
- NAD(+) [NAD(1−)]: CHEBI:57540; formula C21H26N7O14P2, charge -1; SMILES NC(=O)c1ccc[n+]([C@@H]2O[C@H](COP(=O)([O-])OP(=O)([O-])OC[C@H]3O[C@@H](n4cnc5c(N)ncnc54)[C@H](O)[C@@H]3O)[C@@H](O)[C@H]2O)c1
Right side:
- [ADP-thiazole synthase]-dehydroalanine: GENERIC:14265; reactive part dehydroalanine residue (CHEBI:90873)
- ADP-5-ethyl-4-methylthiazole-2-carboxylate [ADP-5-ethyl-4-methylthiazole-2-carboxylate(3−)]: CHEBI:139151; formula C17H19N6O12P2S, charge -3; SMILES Cc1nc(C(=O)[O-])sc1CCOP(=O)([O-])OP(=O)([O-])OC[C@H]1O[C@@H](n2cnc3c(N)ncnc32)[C@H](O)[C@@H]1O
- nicotinamide: CHEBI:17154; formula C6H6N2O, charge 0; SMILES NC(=O)c1cccnc1
- 3 x H2O [water]: CHEBI:15377; formula H2O, charge 0; SMILES O
- 2 x H(+) [hydron]: CHEBI:15378; formula H, charge 1; SMILES [H+]
Reaction SMILES (left to right): *N[C@@H](CS)C(*)=O.[NH3+]CC(=O)[O-].NC(=O)C1=CC=C[N+]([C@@H]2O[C@H](COP(=O)([O-])OP(=O)([O-])OC[C@H]3O[C@@H](N4C=NC5=C4N=CN=C5N)[C@H](O)[C@@H]3O)[C@@H](O)[C@H]2O)=C1>>*NC(=C)C(*)=O.CC1=C(CCOP(=O)([O-])OP(=O)([O-])OC[C@H]2O[C@@H](N3C=NC4=C(N)N=CN=C43)[C@H](O)[C@@H]2O)SC(C(=O)[O-])=N1.NC(=O)C1=CC=CN=C1.[H]O[H].[H]O[H].[H]O[H].[H+].[H+]
Status: approved, chemically balanced.
Gene Ontology function: GO:0160205 cysteine-dependent adenosine diphosphate thiazole synthase activity
Cross-references: MetaCyc RXNQT-4300; KEGG R10685

Enzymes curated in Swiss-Prot (44 proteins, 38 organisms):
- Arabidopsis thaliana (Mouse-ear cress): THI1, Thiamine thiazole synthase, chloroplastic (Q38814; experimental; PMID:8790291)
- Saccharomyces cerevisiae (strain ATCC 204508 / S288c) (Baker's yeast): THI4, Thiamine thiazole synthase (P32318; experimental; PMID:22031445)
- Aeropyrum pernix (strain ATCC 700893 / DSM 11879 / JCM 9820 / NBRC 100138 / K1): thi4, Thiamine thiazole synthase (Q9Y9Z0; by sequence model)
- Ajellomyces capsulatus (strain G186AR / H82 / ATCC MYA-2454 / RMSCC 2432) (Darling's disease fungus) (Histoplasma capsulatum): HCBG_06083, Thiamine thiazole synthase (C0NSF3; by sequence model)
- Alnus glutinosa (European alder) (Betula alnus var. glutinosa): THI1, Thiamine thiazole synthase, chloroplastic (Q38709; by sequence model)
- Aspergillus fumigatus (strain ATCC MYA-4609 / CBS 101355 / FGSC A1100 / Af293) (Neosartorya fumigata): thiA, Thiamine thiazole synthase (Q4WMX7; by sequence model)
- Aspergillus nidulans (strain FGSC A4 / ATCC 38163 / CBS 112.46 / NRRL 194 / M139) (Emericella nidulans): thiA, Thiamine thiazole synthase (G5EAZ2; by sequence model)
- Aspergillus oryzae (strain ATCC 42149 / RIB 40) (Yellow koji mold): thiA, Thiamine thiazole synthase (Q9UUZ9; by sequence model)
- Candida albicans (strain SC5314 / ATCC MYA-2876) (Yeast): THI4, Thiamine thiazole synthase (Q5ANB7; by sequence model)
- Candida albicans (strain WO-1) (Yeast): THI4, Thiamine thiazole synthase (C4YNP4; by sequence model)
- Chlamydomonas reinhardtii (Chlamydomonas smithii): THI1, Thiamine thiazole synthase, chloroplastic (A8J9T5; by sequence model)
- Citrus sinensis (Sweet orange) (Citrus aurantium var. sinensis): THI1, Thiamine thiazole synthase, chloroplastic (O23787; by sequence model)
- Coprinopsis cinerea (strain Okayama-7 / 130 / ATCC MYA-4618 / FGSC 9003) (Inky cap fungus) (Hormographiella aspergillata): CC1G_04976, Thiamine thiazole synthase (A8NSD1; by sequence model)
- Eremothecium gossypii (strain ATCC 10895 / CBS 109.51 / FGSC 9923 / NRRL Y-1056) (Yeast) (Ashbya gossypii): THI4, Thiamine thiazole synthase (Q75F65; by sequence model)
- Fusarium oxysporum (Fusarium vascular wilt): sti35, Thiamine thiazole synthase (P23618; by sequence model)
- Fusarium oxysporum f. sp. lycopersici (strain 4287 / CBS 123668 / FGSC 9935 / NRRL 34936) (Fusarium vascular wilt of tomato): sti35, Thiamine thiazole synthase (J9N5G7; by sequence model)
- Fusarium solani subsp. phaseoli (Nectria haematococca): sti35, Thiamine thiazole synthase (P23617; by sequence model)
- Fusarium vanettenii (strain ATCC MYA-4622 / CBS 123669 / FGSC 9596 / NRRL 45880 / 77-13-4) (Fusarium solani subsp. pisi): NECHADRAFT_61890, Thiamine thiazole synthase (C7Z8P6; by sequence model)
- Haloarcula marismortui (strain ATCC 43049 / DSM 3752 / JCM 8966 / VKM B-1809) (Halobacterium marismortui): thi4, Thiamine thiazole synthase (Q3V7Z9; by sequence model)
- Halobacterium salinarum (strain ATCC 29341 / DSM 671 / R1): thi4, Thiamine thiazole synthase (B0R884; by sequence model)
- Halobacterium salinarum (strain ATCC 700922 / JCM 11081 / NRC-1) (Halobacterium halobium): thi4, Thiamine thiazole synthase (Q9HMC7; by sequence model)
- Haloferax volcanii (strain ATCC 29605 / DSM 3757 / JCM 8879 / NBRC 14742 / NCIMB 2012 / VKM B-1768 / DS2) (Halobacterium volcanii): thi4, Thiamine thiazole synthase (D4GSS5; by similarity)
- Haloquadratum walsbyi (strain DSM 16790 / HBSQ001): thi4, Thiamine thiazole synthase (Q18KP1; by sequence model)
- Mycosarcoma maydis (Corn smut fungus) (Ustilago maydis): UMAG_11400, Thiamine thiazole synthase (Q4PC85; by sequence model)
- Natronomonas pharaonis (strain ATCC 35678 / DSM 2160 / CIP 103997 / JCM 8858 / NBRC 14720 / NCIMB 2260 / Gabara) (Halobacterium pharaonis): thi4, Thiamine thiazole synthase (Q3IMI0; by sequence model)
- Neurospora crassa (strain ATCC 24698 / 74-OR23-1A / CBS 708.71 / DSM 1257 / FGSC 987): NCU06110, Thiamine thiazole synthase (Q1K6I4; by sequence model)
- Oryza sativa subsp. japonica (Rice): THI1, Thiamine thiazole synthase, chloroplastic (Q7XXS4; by sequence model)
- Parastagonospora nodorum (strain SN15 / ATCC MYA-4574 / FGSC 10173) (Glume blotch fungus) (Phaeosphaeria nodorum): SNOG_05965, Thiamine thiazole synthase (Q0UQJ9; by sequence model)
- Physcomitrium patens (Spreading-leaved earth moss) (Physcomitrella patens): THI1-3, Thiamine thiazole synthase 3, chloroplastic (A9RHW6; by sequence model); THI1-1, Thiamine thiazole synthase 1, chloroplastic (A9RHX1; by sequence model); THI1-4, Thiamine thiazole synthase 4, chloroplastic (A9SMC8; by sequence model); THI1-2, Thiamine thiazole synthase 2, chloroplastic (A9SME1; by sequence model)
- Populus euphratica (Euphrates poplar): THI1, Thiamine thiazole synthase, chloroplastic (P84548)
- Puccinia graminis f. sp. tritici (strain CRL 75-36-700-3 / race SCCL) (Black stem rust fungus): PGTG_01304, Thiamine thiazole synthase (E3JV98; by sequence model)
- Schizosaccharomyces pombe (strain 972 / ATCC 24843) (Fission yeast): thi2, Thiamine thiazole synthase (P40998; by sequence model)
- Sclerotinia sclerotiorum (strain ATCC 18683 / 1980 / Ss-1) (White mold) (Whetzelinia sclerotiorum): SS1G_09727, Thiamine thiazole synthase (A7EWL8; by sequence model)
- Sorghum bicolor (Sorghum) (Sorghum vulgare): THI1-2, Thiamine thiazole synthase 2, chloroplastic (C5X2M4; by sequence model); THI1-1, Thiamine thiazole synthase 1, chloroplastic (C5XNN6; by sequence model)
- Uromyces fabae (Rust fungus): THI2, Thiamine thiazole synthase (Q9UVF8; by sequence model)
- Vitis vinifera (Grape): THI1-2, Thiamine thiazole synthase 2, chloroplastic (F6H7K5; by sequence model); THI1-1, Thiamine thiazole synthase 1, chloroplastic (F6H9A9; by sequence model)
- Yarrowia lipolytica (strain CLIB 122 / E 150) (Yeast) (Candida lipolytica): THI4, Thiamine thiazole synthase (Q3V7I4; by sequence model)
- Zea mays (Maize): THI1-1, Thiamine thiazole synthase 1, chloroplastic (Q41738; by sequence model); THI1-2, Thiamine thiazole synthase 2, chloroplastic (Q41739; by sequence model)

Literature: PMID:26919468, PMID:26928142
